Type: protein
Organism: Homo sapiens

Curated causal relations that act on it:
SIK1 (Serine/threonine-protein kinase SIK1) down-regulates [this protein] by phosphorylation at Ser162 (SALNRTNsDSALHTS).
  Evidence (PMID 16817901; Homo sapiens, HEK-293 cell, HeLa cell): These results suggested that sik1 could phosphorylate all torcs and thereby repress their transactivation activities.

Regulated entity: CRTC3
Identifier: Q6UUV7
Protein name: CREB-regulated transcription coactivator 3